Organism: Homo sapiens
Source: DisGeNet, disease

Members (12):
BCL7C, EPHB2, ERBB2, GDNF, H3-3A, H3C11, IDH2, RAB3A, RELA, RTBDN, ZFTA, ZNF668

Category: Ependymoma